Organism: Geobacter sp. (strain M21)

Sub-pathway: (S)-dihydroorotate from bicarbonate
Step 2 of 3: Aspartate carbamoyltransferase catalytic subunit, gene pyrB (GM21_2312), UniProt C6DZ52, EC 2.1.3.2
  carbamoyl phosphate + L-aspartate = N-carbamoyl-L-aspartate + phosphate + H(+) [RHEA:20013]
  Function: Catalyzes the condensation of carbamoyl phosphate and aspartate to form carbamoyl aspartate and inorganic phosphate, the committed step in the de novo pyrimidine nucleotide biosynthesis pathway.
  Evidence for the pathway: by sequence model
Step 3 of 3: Dihydroorotase, gene pyrC (GM21_2311), UniProt C6DZ51, EC 3.5.2.3
  (S)-dihydroorotate + H2O = N-carbamoyl-L-aspartate + H(+) [RHEA:24296]
  Cofactors: Zn(2+)
  Function: Catalyzes the reversible cyclization of carbamoyl aspartate to dihydroorotate.
  Evidence for the pathway: by sequence model

Sub-pathway: orotate from (S)-dihydroorotate (NAD(+) route)
Step 1 of 1: Dihydroorotate dehydrogenase B (NAD(+)), catalytic subunit, gene pyrD (GM21_1820), UniProt C6E6N2, EC 1.3.1.14
  (S)-dihydroorotate + NAD(+) = orotate + NADH + H(+) [RHEA:13513]
  Cofactors: FMN
  Location: Cytoplasm
  Function: Catalyzes the conversion of dihydroorotate to orotate with NAD(+) as electron acceptor.

Sub-pathway: UMP from orotate
Step 2 of 2: Orotidine 5'-phosphate decarboxylase, gene pyrF (GM21_1335), UniProt C6E497, EC 4.1.1.23
  orotidine 5'-phosphate + H(+) = UMP + CO2 [RHEA:11596]
  Evidence for the pathway: by sequence model

Pathway: UMP biosynthesis via de novo pathway (pyrimidine metabolism) in Geobacter sp. (strain M21).
